MORF4L2: pathway-derived functional interactions
Reactome functional interaction network. Organism: Homo sapiens.

MORF4L2 acts on [catalysis] H4C1.
MORF4L2 is functionally linked, without direction, to [same complex] ACTB, ACTL6A, BRD8, DMAP1, EP400, EPC1, ING3, KAT5, MEAF6, MORF4L1, MRGBP, RUVBL1, RUVBL2, TRRAP, VPS72, YEATS4.